A lipid-related gene of Caenorhabditis elegans (LIPID MAPS Proteome Database).

EC Number: 1.3.5.1
Catalytic Activity: Succinate + a quinone = fumarate + a quinol.
Cofactor: Name=FAD; Xref=ChEBI:CHEBI:57692; Evidence={ECO:0000250};
Function: Flavoprotein (FP) subunit of succinate dehydrogenase (SDH) that is involved in complex II of the mitochondrial electron transport chain and is responsible for transferring electrons from succinate to ubiquinone (coenzyme Q). {ECO:0000250}.
Pathway: Carbohydrate metabolism; tricarboxylic acid cycle; fumarate from succinate (eukaryal route): step 1/1.
Similarity: Belongs to the FAD-dependent oxidoreductase 2 family. FRD/SDH subfamily. {ECO:0000305}.
Subcellular Location: Mitochondrion inner membrane {ECO:0000250}; Peripheral membrane protein {ECO:0000250}; Matrix side {ECO:0000250}.
Subunit: Component of complex II composed of four subunits: a flavoprotein (FP), an iron-sulfur protein (IP), and a cytochrome b composed of a large and a small subunit. {ECO:0000250}.
KEGG pathways: Carbon metabolism; Citrate cycle (TCA cycle)
GO function: flavin adenine dinucleotide binding (IEA); succinate dehydrogenase (ubiquinone) activity (IEA)
GO process: electron transport chain (IEA); tricarboxylic acid cycle (IEA)
GO component: mitochondrial inner membrane (ISS); mitochondrion (IDA)
Domains: FAD binding domain; Fumarate reductase/succinate dehydrogenase flavoprotein-like, C-terminal; Fumarate reductase/succinate dehydrogenase, FAD-binding site; Succinate dehydrogenase, flavoprotein subunit; Succinate dehydrogenase/fumarate reductase flavoprotein, catalytic domain; Succinate dehydrogenase/fumarate reductase, flavoprotein subunit

The entry described above is sdha-1, Protein SDHA-1 (Caenorhabditis elegans).